Operon: ldcC
Species: Escherichia coli K-12 MG1655
Database: RegulonDB 14.5
Location: 209679-211820, forward strand
Promoter sequences: the transcription start is the capital letter

Genes in order:
1. ldcC (b0186): lysine decarboxylase 2

Transcription units:
- ldcC, from promoter ldcCp (sigma38). Strong evidence, PMID 9339543, 9534244, 9692215, 34543694.
